Integrated signaling network linking stress-specific pathways with the AMF colonization module and ABA-MAPK-AQP hub
Arbuscular mycorrhizal fungi as integrative modulators of plant tolerance to drought, salinity, and heavy metal stress: mechanistic insights and future directions. Mutaz Mohammed Abdallah, et al. J Genet Eng Biotechnol. 2026 Mar;24(1). PMC12800515, F6

Integrated signaling network linking stress-specific pathways with the AMF colonization module and ABA-MAPK-AQP hub. AMF colonization begins with Strigolactone (SLs) secretion by roots, stimulating fungal hyphal branching. AMF releases Mycorrhizal Lipo-Chitooligosaccharides (Myc-LCOs) and Chitooligosaccharides (COs), perceived by Lysin Motif Receptor-Like Kinases (LysM-RLKs) such as Chitin Elicitor Receptor Kinase 1 (CERK1), Mycorrhizal Receptor 1 (MYR1), and LysM Kinase 8 (LYK8), and trigger nuclear Ca2+ oscillations via Doesn't Make Infections 1(DMI1). These signals are decoded by Calcium and Calmodulin-Dependent Protein Kinase (CCaMK) and Cytokinin Response Factor-Like Protein (CYCLOPS) activating GRAS transcription factors (Required for Arbuscule Morphogenesis1(RAM1), Reduced Arbuscule Development 1(RAD1)) for arbuscule development. DELLA proteins (amino acid motif) integrate gibberellin signaling, while AMF effectors (e.g., rhizophagus irregularis nuclear localized effector 1 (RiNLE1)) suppress plant immunity by inhibiting histone H2B monoubiquitination. Exposure to heavy metals triggers reactive oxygen species (ROS) and Ca2+ signals, activating MAPK Kinase Kinase (MAPKKK), MAPK Kinase (MAPKK), MAPK (MPK3/MPK6). (MAPKKK /MAPKK/MAPK). These kinases regulate detoxification genes such as phytochelatin synthase (PCS) and metallothioneins, and control transporters (Heavy Metal ATPase (HMA), zinc and iron-like protein (ZIP)) for vacuolar sequestration. MAPKs also crosstalk with ABA signaling to stabilize antioxidant defenses. High salinity activates Calcineurin B-Like Proteins (CBL) and CBL-Interacting Protein Kinases (CIPK), initiating the Salt Overly Sensitive (SOS3-SOS2-SOS1) for Na+ efflux for xylem Na+ retrieval. ABA and MAPKs co-regulate ion transporters and Aquaporins (AQPs), while stress-responsive genes such as Late Embryogenesis Abundant (LEA) proteins and Calcium-Dependent Protein Kinases (CDPKs) maintain osmotic balance. Water deficit elevates ABA, which binds Pyrabactin Resistance/PYR1-Like/Regulatory Component of ABA Receptors (PYR/PYL/RCAR), inhibiting Type 2C Protein Phosphatases (PP2Cs) and activating Sucrose Non-Fermenting 1-Related Protein Kinases 2 (SnRK2s), notably Open Stomata 1 (OST1) which can lead to the phosphorylation of ABA-Responsive Element Binding Factor (ABF) and ABA-Responsive Element Binding Protein (AREB). Figure generated using Biorender (https://www.biorender.com/)
